Glycolysis in Staphylococcus aureus (strain COL)

Class: Carbohydrate degradation

Sub-pathway: D-glyceraldehyde 3-phosphate and glycerone phosphate from D-glucose
Step 2 of 4: Glucose-6-phosphate isomerase, gene pgi (SACOL0966), UniProt Q5HHC2, EC 5.3.1.9
  alpha-D-glucose 6-phosphate = beta-D-fructose 6-phosphate [RHEA:11816]
  Location: Cytoplasm
  Evidence for the pathway: by sequence model
Step 3 of 4: ATP-dependent 6-phosphofructokinase, gene pfkA (SACOL1746), UniProt Q5HF75, EC 2.7.1.11
  beta-D-fructose 6-phosphate + ATP = beta-D-fructose 1,6-bisphosphate + ADP + H(+) [RHEA:16109]
  Cofactors: Mg(2+)
  Regulation: Allosterically activated by ADP and other diphosphonucleosides, and allosterically inhibited by phosphoenolpyruvate.
  Location: Cytoplasm
  Function: Catalyzes the phosphorylation of D-fructose 6-phosphate to fructose 1,6-bisphosphate by ATP, the first committing step of glycolysis.
  Evidence for the pathway: by sequence model
Step 4 of 4: Fructose-bisphosphate aldolase, gene fba (SACOL2117), UniProt Q5HE75, EC 4.1.2.13
  beta-D-fructose 1,6-bisphosphate = D-glyceraldehyde 3-phosphate + dihydroxyacetone phosphate [RHEA:14729]
  Cofactors: Zn(2+)
  Function: Catalyzes the aldol condensation of dihydroxyacetone phosphate (DHAP or glycerone-phosphate) with glyceraldehyde 3-phosphate (G3P) to form fructose 1,6-bisphosphate (FBP) in gluconeogenesis and the reverse reaction in glycolysis.
Step 4 of 4: Fructose-bisphosphate aldolase class 1, gene fda (SACOL2622), UniProt Q5HCU6, EC 4.1.2.13
  beta-D-fructose 1,6-bisphosphate = D-glyceraldehyde 3-phosphate + dihydroxyacetone phosphate [RHEA:14729]
  Evidence for the pathway: by sequence model

Sub-pathway: D-glyceraldehyde 3-phosphate from glycerone phosphate
Step 1 of 1: Triosephosphate isomerase, gene tpiA (SACOL0840), UniProt Q5HHP3, EC 5.3.1.1
  D-glyceraldehyde 3-phosphate = dihydroxyacetone phosphate [RHEA:18585]
  Location: Cytoplasm
  Evidence for the pathway: by sequence model

Sub-pathway: pyruvate from D-glyceraldehyde 3-phosphate
Step 1 of 5: Glyceraldehyde-3-phosphate dehydrogenase 1, gene gapA1 (SACOL0838), UniProt Q5HHP5, EC 1.2.1.12
  D-glyceraldehyde 3-phosphate + phosphate + NAD(+) = (2R)-3-phospho-glyceroyl phosphate + NADH + H(+) [RHEA:10300]
  Location: Cytoplasm
  Function: Catalyzes the oxidative phosphorylation of glyceraldehyde 3-phosphate (G3P) to 1,3-bisphosphoglycerate (BPG) using the cofactor NAD. The first reaction step involves the formation of a hemiacetal intermediate between G3P and a cysteine residue, and this hemiacetal intermediate is then oxidized to a thioester, with concomitant reduction of NAD to NADH. The reduced NADH is then exchanged with the second NAD, and the thioester is attacked by a nucleophilic inorganic phosphate to produce BPG.
  Evidence for the pathway: curator inference
Step 1 of 5: Glyceraldehyde-3-phosphate dehydrogenase 2, gene gapA2 (SACOL1734), UniProt Q5HF86, EC 1.2.1.12
  D-glyceraldehyde 3-phosphate + phosphate + NAD(+) = (2R)-3-phospho-glyceroyl phosphate + NADH + H(+) [RHEA:10300]
  Location: Cytoplasm
  Evidence for the pathway: curator inference
Step 2 of 5: Phosphoglycerate kinase, gene pgk (SACOL0839), UniProt Q5HHP4, EC 2.7.2.3
  (2R)-3-phosphoglycerate + ATP = (2R)-3-phospho-glyceroyl phosphate + ADP [RHEA:14801]
  Location: Cytoplasm
  Evidence for the pathway: by sequence model
Step 3 of 5: 2,3-bisphosphoglycerate-dependent phosphoglycerate mutase, gene gpmA (SACOL2415), UniProt Q5HDD9, EC 5.4.2.11
  (2R)-2-phosphoglycerate = (2R)-3-phosphoglycerate [RHEA:15901]
  Evidence for the pathway: by sequence model
Step 3 of 5: 2,3-bisphosphoglycerate-independent phosphoglycerate mutase, gene gpmI (SACOL0841), UniProt Q5HHP2, EC 5.4.2.12
  (2R)-2-phosphoglycerate = (2R)-3-phosphoglycerate [RHEA:15901]
  Cofactors: Mn(2+)
  Function: Catalyzes the interconversion of 2-phosphoglycerate and 3-phosphoglycerate.
  Evidence for the pathway: by sequence model
Step 4 of 5: Enolase, gene eno (SACOL0842), UniProt Q5HHP1, EC 4.2.1.11
  (2R)-2-phosphoglycerate = phosphoenolpyruvate + H2O [RHEA:10164]
  Cofactors: Mg(2+)
  Location: Cytoplasm. Secreted. Cell surface
  Evidence for the pathway: by sequence model
Step 5 of 5: Pyruvate kinase, gene pyk (SACOL1745), UniProt Q5HF76, EC 2.7.1.40
  pyruvate + ATP = phosphoenolpyruvate + ADP + H(+) [RHEA:18157]
  Cofactors: Mg(2+), K(+)
